globoside NORint (cpd38060) in ModelSEED biochemistry

formula C44H73N3O33R2, charge 0; SMILES *C(=O)N[C@@H](CO[C@@H]1O[C@H](CO)[C@@H](O[C@@H]2O[C@H](CO)[C@H](O[C@H]3O[C@H](CO)[C@H](O)[C@H](O[C@@H]4O[C@H](CO)[C@H](O[C@H]5O[C@H](CO)[C@H](O)[C@H](O[C@@H]6O[C@H](CO)[C@H](O)[C@H](O)[C@H]6NC(C)=O)[C@H]5O)[C@H](O)[C@H]4NC(C)=O)[C@H]3O)[C@H](O)[C@H]2O)[C@H](O)[C@H]1O)[C@@H](*)O

Synonyms: (Gal)3 (GalNAc)2 (Glc)1 (Cer)1; NORint ceramide

ChEBI 140616

Formed in:
- UDP-GalNAc + globoside NOR1 <=> UDP + H+ + globoside NORint (rxn53925)
Consumed in:
- UDP-D-galactopyranose + globoside NORint <=> UDP + H+ + globoside NOR2 (rxn51755)